Kinase or kinase group: MAP2K2 (mitogen-activated protein kinase kinase 2)
Species: Homo sapiens
Database: Phospho.ELM

Substrates and sites (1):
- MAPK3 (mitogen-activated protein kinase 3): T202 DPEHDHTGFLTEYVATRWYRA; Y204 EHDHTGFLTEYVATRWYRAPE; PMID 8626767
